Automatic matches of the figure's words to Homo sapiens gene names (unchecked): CCAT1, SUV39H1, SPRY4, TG, LINP1, MALAT1, ATM, LINC00673, CDKN2C, LINC01980, GADD45A, E2F4, TPX2

Caption: Up-regulated long non-coding RNAs mediating modulation of signaling and cell-cycle related targets with efficacy in preclinical esophageal squamous cell carcinoma in vitro and in vivo models. Upward arrows indicate up-regulation, downward arrows indicate down-regulation. ATM: Ataxia telangiectasia mutated; CCAT1: lncRNA colon cancer-associated transcript 1; CDKN2C: cyclin-dependent kinase 4 inhibitor C; CHK2: checkpoint kinase 2; E2F4: transcription factor E2F4; EZH2: enhancer of zeste homolog 2; EED: polycomb protein EED; EMT: epithelial mesenchymal transition; GADD45A: growth arrest and DNA inducible 45A; HOXB13: homeobox transcription factor B13; LINC00337: long intergenic non-protein coding RNA 00337; MALAT1: metastasis associated lung adenocarcinoma transcript 1; LINC00673: long intergenic nonprotein coding RNA 00673; LINC01980: long intergenic non-protein coding RNA 1980; LINP1: lncRNA in non-homologous end joining pathway; MOA NR: mode of action not resolved; PRC2: polycomb repressive complex 2; SPRY4: sprouty homolog 4; SUV39H1: histone-lysine-Nmethyltransferase; SUZ12: polycomb protein SUZ12; TG: tumor growth; TPX2: targeting protein for xlp2.
Paper: Long Non-coding RNAs With In Vitro and In Vivo Efficacy in Preclinical Models of Esophageal Squamous Cell Carcinoma Which Act by a Non-microRNA Sponging Mechanism. ULRICH H. WEIDLE, et al. Cancer Genomics Proteomics. 2022 Jul-Aug;19(4):372-389. PMC9247874, F3
Pathway figure: Long Non-coding RNAs With In Vitro and In Vivo Efficacy in Preclinical Models of Esophageal Squamous Cell Carcinoma Which Act by a Non-microRNA Sponging Mechanism
